[methyl-Co(III) methylamine-specific corrinoid protein]:coenzyme M methyltransferase
Rhea reaction RHEA:45220

Enzyme classification: EC 2.1.1.247, [methyl-Co(III) methylamine-specific corrinoid protein]:coenzyme M methyltransferase
Equation: methyl-Co(III)-[trimethylamine-specific corrinoid protein] + coenzyme M = Co(I)-[trimethylamine-specific corrinoid protein] + methyl-coenzyme M + H(+)
Left side:
- methyl-Co(III)-[trimethylamine-specific corrinoid protein]: GENERIC:11126; reactive part methyl-Co(III) (CHEBI:85035)
- coenzyme M [coenzyme M(1−)]: CHEBI:58319; formula C2H5O3S2, charge -1; SMILES O=S(=O)([O-])CCS
Right side:
- Co(I)-[trimethylamine-specific corrinoid protein]: GENERIC:11124; reactive part Co(+) (CHEBI:85033)
- methyl-coenzyme M [methyl-CoM(1−)]: CHEBI:58286; formula C3H7O3S2, charge -1; SMILES CSCCS(=O)(=O)[O-]
- H(+) [hydron]: CHEBI:15378; formula H, charge 1; SMILES [H+]
Reaction SMILES (left to right): C[Co+2].O=S(=O)([O-])CCS>>[Co+].CSCCS(=O)(=O)[O-].[H+]
Status: approved, chemically balanced.
Gene Ontology function: GO:0043833 [methyl-Co(III) methylamine-specific corrinoid protein]:coenzyme M methyltransferase activity
Cross-references: MetaCyc RXN-8103
Comment: As the precise nature of the cobalamin present in the corrinoid protein is not known, it has not been included in the reactive part of the macromolecule.

Literature: PMID:9006042
